Physiology and role of irisin in glucose homeostasis
Physiology and role of irisin in glucose homeostasis. Nikolaos Perakakis, et al. Nat Rev Endocrinol. ;13(6):324-337. PMC5878942, F2

Irisin can activate the AMP-activated protein kinase (AMPK) pathway by reducing intracellular ATP levels, or by increasing reactive oxygen species (ROS) or intracellular calcium concentrations. Activation of the AMPK pathway stimulates the expression of GLUT4 (also known as SLC2A4), HK2 and PPARA genes and inhibits the expression of PYGM and PCK1 (also known as PEPCKC). The high expression of GLUT4 and HK2, combined with the increased translocation of GLUT4 protein from the cytoplasm to the membrane (mainly via the p38 mitogen-activated protein kinase (MAPK) pathway), induces glucose uptake by myocytes. Conversely, inhibition of PYGM and PCK1 expression reduces glycogenolysis and gluconeogenesis. In addition, the increased expression of PPARA stimulates lipid metabolism. The irisin–AMPK pathway also increases fatty acid β-oxidation. Finally, irisin stimulates biogenesis in mitochondria by regulating the expression of PPARA and TFAM genes and of UCP3 protein.

Candidate Homo sapiens genes, from OCR of the figure and alias matching: PPARA, HK2, TFAM, PCK1, PYGM
Candidate Mus musculus genes, from OCR of the figure and alias matching: Ppara, Hk2, Tfam, Pck1, Pygm
